Pathway: phospholipid metabolism
Organism: Brucella suis biovar 1 (strain 1330)

Class: Lipid metabolism

Member: Phosphate acyltransferase, gene plsX (BR0776), UniProt Q8G1E1, EC 2.3.1.274
  a fatty acyl-[ACP] + phosphate = an acyl phosphate + holo-[ACP] [RHEA:42292]
  Location: Cytoplasm
  Function: Catalyzes the reversible formation of acyl-phosphate (acyl-PO(4)) from acyl-[acyl-carrier-protein] (acyl-ACP). This enzyme utilizes acyl-ACP as fatty acyl donor, but not acyl-CoA.
  Evidence for the pathway: by sequence model
Member: Glycerol-3-phosphate acyltransferase, gene plsY (BRA0601), UniProt P59246, EC 2.3.1.275
  an acyl phosphate + sn-glycerol 3-phosphate = a 1-acyl-sn-glycero-3-phosphate + phosphate [RHEA:34075]
  Location: Cell inner membrane; Multi-pass membrane protein
  Function: Catalyzes the transfer of an acyl group from acyl-phosphate (acyl-PO(4)) to glycerol-3-phosphate (G3P) to form lysophosphatidic acid (LPA). This enzyme utilizes acyl-phosphate as fatty acyl donor, but not acyl-CoA or acyl-ACP.
  Evidence for the pathway: by sequence model
